Organism: Pantoea ananas (Erwinia uredovora)

Member: Lycopene beta-cyclase, gene crtY, UniProt P21687, EC 5.5.1.19
  a carotenoid psi-end derivative => a carotenoid beta-end derivative [RHEA:55620] PMID:11943208, PMID:20178989, PMID:8898919, PMID:2254247
  all-trans-lycopene => gamma-carotene [RHEA:32219] PMID:20178989
  gamma-carotene => all-trans-beta-carotene [RHEA:32239] PMID:20178989
  all-trans-neurosporene => beta-zeacarotene [RHEA:67976] PMID:8898919
  beta-zeacarotene => 7,8-dihydro-beta-carotene [RHEA:67980] PMID:8898919
  Cofactors: FAD
  Regulation: Activity is increased in the presence of NAD(P)H (PubMed:11943208, PubMed:20178989). NADPH is not involved directly in the cyclization reaction, but must play an indirect role, e.g. as an allosteric activator (PubMed:11943208).
  Location: Cell inner membrane
  Evidence for the pathway: curator inference (PMID:2254247)

Pathway: beta-carotene biosynthesis (carotenoid biosynthesis) in Pantoea ananas (Erwinia uredovora).
